MNXR169910: [amino-group carrier protein]-gamma-(L-ornithyl)-L-glutamate aminotransferase

Reaction: [amino-group carrier protein]-C-terminal-gamma-(L-glutamyl-5-semialdehyde)-L-glutamate + L-glutamate = [amino-group carrier protein]-C-terminal-gamma-(L-ornithyl)-L-glutamate + 2-oxoglutarate
Not balanced or not checked.
EC numbers: 2.6.1.124 ([amino-group carrier protein]-gamma-(L-ornithyl)-L-glutamate aminotransferase)

The same reaction in each source database:
- Rhea 52672: [amino-group carrier protein]-C-terminal-gamma-(L-ornithyl)-L-glutamate + 2-oxoglutarate = [amino-group carrier protein]-C-terminal-gamma-(L-glutamyl-5-semialdehyde)-L-glutamate + L-glutamate
